Pathway figure: Proposed model for the contribution of JNK, JAK/STAT and Nrf2 pathways to cell competition
Paper: Chronic activation of JNK JAK/STAT and oxidative stress signalling causes the loser cell status. Iwo Kucinski, et al. Nat Commun. 2017;8:136. PMC5526992, F7
Candidate Homo sapiens genes, from OCR of the figure and alias matching: STAT1, TYK2, JAK3, MAPK8, JAK2, STAT5B, MAPK10, STAT3, STAT4, STAT2, JAK1, MAPK9, STAT6, STAT5A

Caption: A proposed model for the contribution of JNK, JAK/STAT and Nrf2 pathways to cell competition. JNK signalling activation restricts the growth of loser cells. JAK/STAT signalling, activated by the Unpaired ligands secreted by the loser cells, plays a dual role: it promotes the proliferation of prospective loser tissue, as well as the overproliferation of winner cells during cell competition. Nrf2 pathway activation in losers also plays a dual role: it promotes prospective loser cell survival; however it also primes loser cells for their elimination by WT neighbours during cell competition
